# CDK11A (cyclin dependent kinase 11A)

Organism: Homo sapiens
Source: iPTMnet

Substrates (phosphorylation sites) (2):
- CDK11B (cyclin dependent kinase 11B): T726 (SIGNOR); PMID 21078675
- SPDEF (SAM pointed domain containing ETS transcription factor): S238 (SIGNOR); S242 (SIGNOR); S243 (SIGNOR); PMID 26885618
